((3Z)-N-(3-chlorophenyl)-3-((3,5-dimethyl-4-((4-methylpiperazin-1-yl)carbonyl)-1H-pyrrol-2-yl)methylene)-N-methyl-2-oxo-2,3-dihydro-1H-indole-5-sulfonamide)
Homo sapiens, Comparative Toxicogenomics Database, MeSH C478479

((3Z)-N-(3-chlorophenyl)-3-((3,5-dimethyl-4-((4-methylpiperazin-1-yl)carbonyl)-1H-pyrrol-2-yl)methylene)-N-methyl-2-oxo-2,3-dihydro-1H-indole-5-sulfonamide) results in decreased activity of protein:
- MET (PMID 21405128)

Interactions in context:
- ((3Z)-N-(3-chlorophenyl)-3-((3,5-dimethyl-4-((4-methylpiperazin-1-yl)carbonyl)-1H-pyrrol-2-yl)methylene)-N-methyl-2-oxo-2,3-dihydro-1H-indole-5-sulfonamide) inhibits the reaction [HGF protein results in increased phosphorylation of MET protein] (PMID 21812414)
